Acetaldehyde
KEGG compound C00084
Also called: Ethanal

Properties:
Formula: C2H4O
Exact mass: 44.0262
Mol weight: 44.05

Reactions:
Ethylnitronate + Oxygen + Reduced FMN <=> Acetaldehyde + Nitrite + FMN + H2O (R00025, EC 1.13.12.16)
Pyruvate <=> Acetaldehyde + CO2 (R00224, EC 4.1.1.1)
Acetaldehyde + CoA + NAD+ <=> Acetyl-CoA + NADH + H+ (R00228, EC 1.2.1.10)
Acetaldehyde + Acceptor + H2O <=> Acetate + Reduced acceptor (R00326, EC 1.2.99.6)
Acetaldehyde + NAD+ + H2O <=> Acetate + NADH + H+ (R00710, EC 1.2.1.3, 1.2.1.5)
Acetaldehyde + NADP+ + H2O <=> Acetate + NADPH + H+ (R00711, EC 1.2.1.4, 1.2.1.5)
Ethanol + NADP+ <=> Acetaldehyde + NADPH + H+ (R00746, EC 1.1.1.2, 1.1.1.71)
Phosphonoacetaldehyde + H2O <=> Acetaldehyde + Orthophosphate (R00747, EC 3.11.1.1)
Ethanolamine phosphate + H2O <=> Acetaldehyde + Ammonia + Orthophosphate (R00748, EC 4.2.3.2)
Ethanolamine <=> Acetaldehyde + Ammonia (R00749, EC 4.3.1.7)
Acetaldehyde + Pyruvate <=> 4-Hydroxy-2-oxopentanoate (R00750, EC 4.1.3.39)
L-Threonine <=> Glycine + Acetaldehyde (R00751, EC 4.1.2.48, 4.1.2.5)
(S)-Lactate <=> Formate + Acetaldehyde (R00753, EC 4.1.2.36)
Ethanol + NAD+ <=> Acetaldehyde + NADH + H+ (R00754, EC 1.1.1.1, 1.1.1.71)
Acetaldehyde + Thiamin diphosphate <=> 2-(alpha-Hydroxyethyl)thiamine diphosphate (R00755, EC 4.1.1.1)
Nitrite + Acetaldehyde + Hydrogen peroxide <=> Nitroethane + Oxygen + H2O (R00799, EC 1.7.3.1)
PQQ + Acetaldehyde + H2O <=> PQQH2 + Acetate (R01019, EC 1.2.5.2)
2-Deoxy-D-ribose 5-phosphate <=> D-Glyceraldehyde 3-phosphate + Acetaldehyde (R01066, EC 4.1.2.4)
Hydrogen cyanide + Acetaldehyde + Ammonia <=> alpha-Aminopropiononitrile + H2O (R01410)
Acetoin + D-Ribose 5-phosphate <=> Acetaldehyde + 1-Deoxy-D-altro-heptulose 7-phosphate (R02345, EC 2.2.1.4)
(24R,24(1)R)-Fucosterol epoxide <=> Desmosterol + Acetaldehyde (R03723, EC 4.1.2.33)
Ethanol + 2 Ferricytochrome c <=> 2 Ferrocytochrome c + Acetaldehyde + 2 H+ (R05198, EC 1.1.2.8)
Acetaldehyde <=> Acetylene + H2O (R05380, EC 4.2.1.112)
Ethanolamine + Acetaldehyde <=> Diethanolamine (R05381, EC 4.3.3.-)
Triethanolamine <=> Diethanolamine + Acetaldehyde (R05382, EC 4.3.3.-)
2 Atrazine + Oxygen <=> 2 Deethylatrazine + 2 Acetaldehyde (R05565, EC 1.14.15.-)
2 Deisopropylatrazine + Oxygen <=> 2 Deisopropyldeethylatrazine + 2 Acetaldehyde (R05567, EC 1.14.15.-)
Cobalt-precorrin 5 + S-Adenosyl-L-methionine + H2O <=> Cobalt-precorrin 6 + S-Adenosyl-L-homocysteine + Acetaldehyde (R05811, EC 2.1.1.-)
L-Allothreonine <=> Glycine + Acetaldehyde (R06171, EC 4.1.2.48, 4.1.2.49)
3-Oxopropanoate <=> Acetaldehyde + CO2 (R06973, EC 4.2.1.155, 4.1.1.-)
L-Threonine + Fluoroacetaldehyde <=> Acetaldehyde + 4-Fluoro-L-threonine (R07247, EC 2.2.1.8)
Cobalt-precorrin 5A + H2O <=> Cobalt-precorrin 5B + Acetaldehyde (R07772, EC 3.7.1.12)
D-Threonine <=> Glycine + Acetaldehyde (R08195, EC 4.1.2.42)
D-Allothreonine <=> Glycine + Acetaldehyde (R08196, EC 4.1.2.42)
Ethanol + 2 Ferricytochrome cL <=> Acetaldehyde + 2 Ferrocytochrome cL + 2 H+ (R09127, EC 1.1.2.7)
Chloroethane + Oxygen + Reduced acceptor <=> Acetaldehyde + Hydrochloric acid + Acceptor + H2O (R09156, EC 1.14.99.39, 1.13.12.-)
Ethanol + Ubiquinone <=> Acetaldehyde + Ubiquinol (R09479, EC 1.1.5.5)
Acetoin + CoA + NAD+ <=> Acetaldehyde + Acetyl-CoA + NADH + H+ (R09524, EC 2.3.1.190)
Ethanol + N,N-Dimethyl-4-nitrosoaniline <=> Acetaldehyde + 4-(Hydroxylamino)-N,N-dimethylaniline (R09552, EC 1.1.99.36)
7,8-Dihydroneopterin 3'-triphosphate + H2O <=> 6-Carboxy-5,6,7,8-tetrahydropterin + Acetaldehyde + Triphosphate (R09959, EC 4.1.2.50)
Choline <=> Trimethylamine + Acetaldehyde + H+ (R10285, EC 4.3.99.4)
3-(Methylthio)acryloyl-CoA + 2 H2O <=> Acetaldehyde + Methanethiol + CoA + CO2 (R10936, EC 4.2.1.155)
Isoeugenol + Oxygen <=> 4-Hydroxy-3-methoxy-benzaldehyde + Acetaldehyde (R12302, EC 1.13.11.88)
5-Deoxy-D-ribulose 1-phosphate <=> Glycerone phosphate + Acetaldehyde (R12612, EC 4.1.2.62)
2-Hydroxyethanesulfonate <=> Acetaldehyde + Sulfite (R12763, EC 4.4.1.38)
(R)-Acetoin + CoA + NAD+ <=> Acetaldehyde + Acetyl-CoA + NADH + H+ (R13177, EC 2.3.1.190)
(R)-Salsolinol + H2O <=> Dopamine + Acetaldehyde (R13309, EC 3.5.99.12)

Pathways:
Glycolysis / Gluconeogenesis (map00010)
Phenylalanine metabolism (map00360)
Benzoate degradation (map00362)
Taurine and hypotaurine metabolism (map00430)
Phosphonate and phosphinate metabolism (map00440)
D-Amino acid metabolism (map00470)
Glycerophospholipid metabolism (map00564)
Pyruvate metabolism (map00620)
Dioxin degradation (map00621)
Xylene degradation (map00622)
Chloroalkane and chloroalkene degradation (map00625)
Sulfur metabolism (map00920)
Metabolic pathways (map01100)
Biosynthesis of secondary metabolites (map01110)
Microbial metabolism in diverse environments (map01120)
Degradation of aromatic compounds (map01220)
Alcoholic liver disease (map04936)
Chemical carcinogenesis - reactive oxygen species (map05208)

Modules:
Trans-cinnamate degradation, trans-cinnamate => acetyl-CoA (M00545)
Catechol meta-cleavage, catechol => acetyl-CoA / 4-methylcatechol => propanoyl-CoA (M00569)
Dimethylsulfoniopropionate (DMSP) degradation, demethylation pathway, DMSP => methanethiol (M00990)

Cross-references:
CAS: 75-07-0
PubChem: 3384
KNApSAcK: C00007392
PDB-CCD: ACE[PDBj]
NIKKAJI: J2.388D
